Benzoylsuccinyl-CoA (cpd06712) in ModelSEED biochemistry

formula C32H39N7O20P3S, charge -5, mass 967.0; SMILES CC(C)(COP(=O)([O-])OP(=O)([O-])OC[C@H]1O[C@@H](n2cnc3c(N)ncnc32)[C@H](O)[C@@H]1OP(=O)([O-])[O-])[C@@H](O)C(=O)NCCC(=O)NCCSC(=O)[C@@H](CC(=O)[O-])C(=O)c1ccccc1; InChIKey SGNPJINSCKFITG-BBJTXHABSA-I

Synonyms: (S)-2-benzoylsuccinyl-CoA; 2-Benzoylsuccinyl-CoA

KEGG C09820; MetaCyc BENZOYLSUCCINYL-COA

Formed in:
- NAD + (Hydroxymethylphenyl)succinyl-CoA <=> NADH + H+ + Benzoylsuccinyl-CoA (rxn03860, EC 1.1.1.35)
- (Hydroxymethylphenyl)succinyl-CoA + Acceptor <=> Benzoylsuccinyl-CoA + Donor-H2 (rxn25328)
Consumed in:
- CoA + Benzoylsuccinyl-CoA <=> Succinyl-CoA + Benzoyl-CoA (rxn03867, EC 2.3.1.-, 2.3.1.M17)